Relations of Homo sapiens CATSPERG in Comparative Toxicogenomics Database, through Pathway Commons
Pathway Commons computed the links between genes from records about chemicals. Many just mean that two genes share a chemical or a treatment in the cited papers.

CATSPERG has its expression controlled by NOG [PMID 27188386].
CATSPERG is affected by 17beta-estradiol [PMID 31614463]; 2,2',4,4'-Tetrabromodiphenyl ether [PMID 31675489]; 2,4,6-tribromophenol [PMID 31675489]; 2,4-dibromophenyl 2,4,6-tribromophenyl ether [PMID 31675489]; 3,3',5,5'-tetrabromobisphenol A [PMID 31675489]; Aflatoxin B2 alpha [PMID 30157460]; Licochalcone B [PMID 33647349]; N(alpha)-methyl-L-tryptophan [PMID 31054353]; acrylamide [PMID 32763439]; aflatoxin B1 [PMID 30157460]; benzo[a]pyrene [PMID 32234424]; benzo[e]pyrene [PMID 30157460]; bisphenol A [PMID 31601247, 31675489]; butanal [PMID 26079696]; decabromodiphenyl ether [PMID 31675489]; dorsomorphin [PMID 27188386]; doxorubicin [PMID 30031762]; methapyrilene [PMID 30157460]; paracetamol [PMID 29067470]; perfluorohexanesulfonic acid [PMID 25812627]; perfluorononanoic acid [PMID 25812627]; perfluorooctanoic acid [PMID 25812627]; sodium arsenite [PMID 34032870]; sunitinib [PMID 31533062]; toluene [PMID 26717081].
CATSPERG is affected by tris(2-butoxyethyl) phosphate [PMID 29024780]; valproic acid [PMID 23179753, 26272509, 27188386, 29154799].